S-adenosylmethionine synthase isoform type-2 (gene MAT2A, UniProt P31153, HMDBP00405, locus 2p11.2); also called AdoMet synthase 2, MAT 2, MAT-II, Methionine adenosyltransferase 2, Methionine adenosyltransferase II

Organism: Homo sapiens
EC: 2.5.1.6
General function: Involved in methionine adenosyltransferase activity
Specific function: Catalyzes the formation of S-adenosylmethionine from methionine and ATP.
Domains: S-AdoMet_synt_C (PF02773), S-AdoMet_synt_M (PF02772), S-AdoMet_synt_N (PF00438)

Reactions
reaction R00177 (experimental data)
reaction R04771 (experimental data)

Pathways
Cystathionine Beta-Synthase Deficiency (SMP00177); Cysteine and methionine metabolism (map00270); Glycine N-methyltransferase Deficiency (SMP00222); Glycine, serine and threonine metabolism (map00260); Homocystinuria-megaloblastic anemia due to defect in cobalamin metabolism, cblG complementation type (SMP00570); Hypermethioninemia (SMP00341); Methionine Adenosyltransferase Deficiency (SMP00221); Methionine Metabolism (SMP00033); Methylenetetrahydrofolate Reductase Deficiency (MTHFRD) (SMP00340); S-adenosyl-L-methionine biosynthesis; S-Adenosylhomocysteine (SAH) Hydrolase Deficiency (SMP00214); Sarcosine Oncometabolite Pathway (SMP02313); Selenocompound metabolism (map00450); Spermidine and Spermine Biosynthesis (SMP00445)

Associated metabolites
Cobalt; Magnesium; Potassium; S-Adenosylmethionine; L-Methionine (PMID 17317269, 17154373, 16482628, 17631143); Adenosine triphosphate; Water; Phosphate; Pyrophosphate; Selenomethionine; Se-Adenosylselenomethionine

Gene Ontology
Biological process: cellular nitrogen compound metabolic process; response to drug; xenobiotic metabolic process; circadian rhythm; methylation; one-carbon metabolic process; response to cAMP; response to light stimulus; sulfur amino acid metabolic process; response to hormone stimulus; S-adenosylmethionine biosynthetic process; methanogenesis
Cellular component: cytosol
Function: binding; methionine adenosyltransferase activity; catalytic activity; transferase activity; nucleoside binding; purine nucleoside binding; adenyl nucleotide binding; adenyl ribonucleotide binding; atp binding; transferase activity, transferring alkyl or aryl (other than methyl) groups
Molecular function: methionine adenosyltransferase activity; ATP binding; metal ion binding
Process: one-carbon metabolic process; metabolic process; cellular metabolic process

References
PMID 14702039, PMID 15815621, PMID 15489334, PMID 19608861, PMID 18669648, PMID 1426236, PMID 16413417, PMID 10644686